Module: Cannabidiol biosynthesis, malonyl-CoA => cannabidiol/dronabinol
KEGG module M00894
Class: Pathway modules > Biosynthesis of other secondary metabolites > Biosynthesis of phytochemical compounds

Reaction steps
1. Malonyl-CoA => 3,5,7-Trioxododecanoyl-CoA. 3 Malonyl-CoA + Hexanoyl-CoA <=> 3 CoA + 3,5,7-Trioxododecanoyl-CoA + 3 CO2 (R10171, EC 2.3.1.206); catalysed by 3,5,7-trioxododecanoyl-CoA synthase (OLS, K20503).
2. 3,5,7-Trioxododecanoyl-CoA => 2,4-Dihydroxy-6-pentylbenzoate. 3,5,7-Trioxododecanoyl-CoA <=> CoA + 2,4-Dihydroxy-6-pentylbenzoate (R10278, EC 4.4.1.26); catalysed by olivetolic acid cyclase (OAC, K20508).
3. 2,4-Dihydroxy-6-pentylbenzoate => Cannabigerolate. Geranyl diphosphate + 2,4-Dihydroxy-6-pentylbenzoate <=> Diphosphate + Cannabigerolate (R10176, EC 2.5.1.102); catalysed by geranyl-pyrophosphate---olivetolic acid geranyltransferase (PT4, K27602).
4. Cannabigerolate => Cannabidiolic acid. Cannabigerolate + Oxygen <=> Cannabidiolic acid + Hydrogen peroxide (R10160, EC 1.21.3.8); catalysed by cannabidiolic acid synthase (CBDAS, K20502).
5. Cannabidiolic acid => Cannabidiol. Cannabidiolic acid <=> Cannabidiol + CO2 (R12103).
6. From the product of step 3: Cannabigerolate => Delta9-Tetrahydrocannabinolate. Cannabigerolate + Oxygen <=> Delta9-Tetrahydrocannabinolate + Hydrogen peroxide (R12101, EC 1.21.3.7); catalysed by tetrahydrocannabinolic acid synthase (THCAS, K20501).
7. Delta9-Tetrahydrocannabinolate => Dronabinol. Delta9-Tetrahydrocannabinolate <=> Dronabinol + CO2 (R12102).

Required orthologs, block by block
1. 3,5,7-trioxododecanoyl-CoA synthase (OLS, K20503)
2. olivetolic acid cyclase (OAC, K20508)
3. geranyl-pyrophosphate---olivetolic acid geranyltransferase (PT4, K27602)
4. cannabidiolic acid synthase (CBDAS, K20502)
5. tetrahydrocannabinolic acid synthase (THCAS, K20501)

Logical definition
K20503 K20508 K27602 K20502 K20501

Organisms with the complete set
- 1 genomes: Plants 1
- Including Cannabis sativa (hemp)

Pathways
- Biosynthesis of various plant secondary metabolites (map00999)
- Metabolic pathways (map01100)
- Biosynthesis of secondary metabolites (map01110)

References
- Taura F et al. Cannabidiolic-acid synthase, the chemotype-determining enzyme in the fiber-type Cannabis sativa. FEBS Lett 581:2929-34 (2007) doi:10.1016/j.febslet.2007.05.043
